EC 6.2.1.5: succinate--CoA ligase (ADP-forming) (part 2 of 2)

Other names: succinate thiokinase; succinyl-CoA synthetase (ADP-forming)
Class: Ligases (EC 6.-.-.-) > Forming carbon-sulfur bonds (EC 6.2.-.-) > Acid--thiol ligases (EC 6.2.1.-)
Reaction catalysed:
- succinate + ATP + CoA = succinyl-CoA + ADP + phosphate
Rhea reactions: succinate + ATP + CoA = succinyl-CoA + ADP + phosphate (RHEA:17661)
Cofactors recorded on its proteins: Mg(2+) (532)
Pathways recorded on its proteins:
- Carbohydrate metabolism; tricarboxylic acid cycle; succinate from succinyl-CoA (ligase route) (583)

- Leptospira borgpetersenii serovar Hardjo-bovis (strain JB197): sucC (Q04QS3)
- Leptospira borgpetersenii serovar Hardjo-bovis (strain L550): sucC (Q053V6)
- Leptospira interrogans serogroup Icterohaemorrhagiae serovar Lai (strain 56601): sucC (Q8F746)
- Leptospira interrogans serogroup Icterohaemorrhagiae serovar copenhageni (strain Fiocruz L1-130): sucC (Q72PA2)
- Macaca fascicularis (Crab-eating macaque) (Cynomolgus monkey): SUCLA2 (Q4R517)
- Macrococcoides caseolyticum (strain JCSC5402) (Macrococcus caseolyticus): sucC (B9EBC7)
- Mannheimia succiniciproducens (strain KCTC 0769BP / MBEL55E): sucC (Q65SV1)
- Maricaulis maris (strain MCS10) (Caulobacter maris): sucC (Q0AKU3)
- Marinobacter nauticus (strain ATCC 700491 / DSM 11845 / VT8) (Marinobacter aquaeolei): sucC (A1TZS9)
- Marinomonas sp. (strain MWYL1): sucC (A6VZ30)
- Mesocricetus auratus (Golden hamster): Sucla2 (P86226)
- Mesorhizobium japonicum (strain LMG 29417 / CECT 9101 / MAFF 303099) (Mesorhizobium loti (strain MAFF 303099)): sucC (Q98EC5)
- Methanocaldococcus jannaschii (strain ATCC 43067 / DSM 2661 / JAL-1 / JCM 10045 / NBRC 100440) (Methanococcus jannaschii): sucC (Q57663), sucD (Q58643)
- Methanothermobacter thermautotrophicus (strain ATCC 29096 / DSM 1053 / JCM 10044 / NBRC 100330 / Delta H) (Methanobacterium thermoautotrophicum): sucC (O27115), sucD (O26663)
- Methylobacillus flagellatus (strain ATCC 51484 / DSM 6875 / VKM B-1610 / KT): sucC (Q1H031)
- Micrococcus luteus (strain ATCC 4698 / DSM 20030 / JCM 1464 / CCM 169 / CCUG 5858 / IAM 1056 / NBRC 3333 / NCIMB 9278 / NCTC 2665 / VKM Ac-2230) (Micrococcus lysodeikticus): sucC (C5C916)
- Mus musculus (Mouse): Suclg1 (Q9WUM5), Sucla2 (Q9Z2I9)
- Mycobacterium avium (strain 104): sucC (A0QBP0)
- Mycobacterium bovis (strain ATCC BAA-935 / AF2122/97): sucC (Q7U0Z1), sucD (Q7U0Z0)
- Mycobacterium bovis (strain BCG / Pasteur 1173P2): sucC (A1KH85)
- Mycobacterium bovis (strain BCG / Tokyo 172 / ATCC 35737 / TMC 1019): sucC (C1ALT7)
- Mycobacterium leprae (strain Br4923): sucC (B8ZU00)
- Mycobacterium leprae (strain TN): sucC (Q9Z5H8)
- Mycobacterium marinum (strain ATCC BAA-535 / M): sucC (B2HED1)
- Mycobacterium sp. (strain JLS): sucC (A3Q5P5)
- Mycobacterium sp. (strain KMS): sucC (A1UL96)
- Mycobacterium sp. (strain MCS): sucC (Q1B3V2)
- Mycobacterium tuberculosis (strain ATCC 25177 / H37Ra): sucC (A5U0Z1)
- Mycobacterium tuberculosis (strain ATCC 25618 / H37Rv): sucC (P9WGC5), sucD (P9WGC7)
- Mycobacterium tuberculosis (strain CDC 1551 / Oshkosh): sucC (P9WGC4), sucD (P9WGC6)
- Mycobacterium ulcerans (strain Agy99): sucC (A0PWD1)
- Mycobacteroides abscessus (strain ATCC 19977 / DSM 44196 / CCUG 20993 / CIP 104536 / JCM 13569 / NCTC 13031 / TMC 1543 / L948) (Mycobacterium abscessus): sucC (B1MJJ0)
- Mycolicibacterium gilvum (strain PYR-GCK) (Mycobacterium gilvum (strain PYR-GCK)): sucC (A4T6V7)
- Mycolicibacterium smegmatis (strain ATCC 700084 / mc(2)155) (Mycobacterium smegmatis): sucC (A0R3M4)
- Mycolicibacterium vanbaalenii (strain DSM 7251 / JCM 13017 / BCRC 16820 / KCTC 9966 / NRRL B-24157 / PYR-1) (Mycobacterium vanbaalenii): sucC (A1TEP3)
- Myxococcus xanthus (strain DK1622): sucC (Q1D6I9)
- Natronomonas pharaonis (strain ATCC 35678 / DSM 2160 / CIP 103997 / JCM 8858 / NBRC 14720 / NCIMB 2260 / Gabara) (Halobacterium pharaonis): sucC (Q3INN3)
- Nautilia profundicola (strain ATCC BAA-1463 / DSM 18972 / AmH): sucC (B9L5I6)
- Neisseria gonorrhoeae (strain ATCC 700825 / FA 1090): sucC (Q5F878)
- Neisseria gonorrhoeae (strain NCCP11945): sucC (B4RL77)
- Neisseria meningitidis serogroup A / serotype 4A (strain DSM 15465 / Z2491): sucC (Q9JUT0)
- Neisseria meningitidis serogroup B (strain ATCC BAA-335 / MC58): sucC (Q9JZP4)
- Neisseria meningitidis serogroup C (strain 053442): sucC (A9M4F8)
- Neisseria meningitidis serogroup C / serotype 2a (strain ATCC 700532 / DSM 15464 / FAM18): sucC (A1KTM6)
- Neocallimastix frontalis (Rumen fungus): SCSB (P53587)
- Neurospora crassa (strain ATCC 24698 / 74-OR23-1A / CBS 708.71 / DSM 1257 / FGSC 987): tca-8 (Q9P727), tca-9 (Q9P567)
- Nitratiruptor sp. (strain SB155-2): sucC (A6Q391)
- Nitrobacter hamburgensis (strain DSM 10229 / NCIMB 13809 / X14): sucC (Q1QQR3)
- Nitrobacter winogradskyi (strain ATCC 25391 / DSM 10237 / CIP 104748 / NCIMB 11846 / Nb-255): sucC (Q3SVK4)
- Nocardia farcinica (strain IFM 10152): sucC (Q5YPP8)
- Nocardioides sp. (strain ATCC BAA-499 / JS614): sucC (A1SMQ5)
- Novosphingobium aromaticivorans (strain ATCC 700278 / DSM 12444 / CCUG 56034 / CIP 105152 / NBRC 16084 / F199): sucC (Q2G3G8)
- Opitutus terrae (strain DSM 11246 / JCM 15787 / PB90-1): sucC (B1ZP17)
- Orientia tsutsugamushi (strain Boryong) (Rickettsia tsutsugamushi): sucC (A5CC52)
- Orientia tsutsugamushi (strain Ikeda) (Rickettsia tsutsugamushi): sucC (B3CTW0)
- Oryza sativa subsp. japonica (Rice): Os07g0577700 (Q6ZL94), Os02g0621700 (Q6K9N6)
- Paenarthrobacter aurescens (strain TC1): sucC (A1R3M0)
- Paraburkholderia phytofirmans (strain DSM 17436 / LMG 22146 / PsJN) (Burkholderia phytofirmans): sucC (B2SYE8)
- Paraburkholderia xenovorans (strain LB400): sucC (Q13UH9)
- Paracidovorax citrulli (strain AAC00-1) (Acidovorax citrulli): sucC (A1TW81)
- Paracoccus denitrificans (strain Pd 1222): sucC (A1AZH7)
- Parafrankia sp. (strain EAN1pec): sucC (A8LAW3)
- Paramagnetospirillum magneticum (strain ATCC 700264 / AMB-1) (Magnetospirillum magneticum): sucC (Q2W063)
- Parvibaculum lavamentivorans (strain DS-1 / DSM 13023 / NCIMB 13966): sucC (A7HT39)
- Pasteurella multocida (strain Pm70): sucC (Q9CNZ0)
- Pectobacterium atrosepticum (strain SCRI 1043 / ATCC BAA-672) (Erwinia carotovora subsp. atroseptica): sucC (Q6D7G2)
- Pectobacterium carotovorum subsp. carotovorum (strain PC1): sucC (C6DCD6)
- Pelagibacter ubique (strain HTCC1062): sucC (Q4FP29)
- Pelobacter propionicus (strain DSM 2379 / NBRC 103807 / OttBd1): sucC (A1APQ8)
- Pelodictyon phaeoclathratiforme (strain DSM 5477 / BU-1): sucC (B4SEH6)
- Persephonella marina (strain DSM 14350 / EX-H1): sucC (C0QQH3)
- Phenylobacterium zucineum (strain HLK1): sucC (B4RCH3)
- Photobacterium profundum (strain SS9): sucC (Q6LTB5)
- Photorhabdus laumondii subsp. laumondii (strain DSM 15139 / CIP 105565 / TT01) (Photorhabdus luminescens subsp. laumondii): sucC (Q7N6V5)
- Polaromonas naphthalenivorans (strain CJ2): sucC (A1VUC0)
- Polaromonas sp. (strain JS666 / ATCC BAA-500): sucC (Q122H7)
- Polynucleobacter asymbioticus (strain DSM 18221 / CIP 109841 / QLW-P1DMWA-1) (Polynucleobacter necessarius subsp. asymbioticus): sucC (A4SZY0)
- Polynucleobacter necessarius subsp. necessarius (strain STIR1): sucC (B1XRZ4)
- Prosthecochloris aestuarii (strain DSM 271 / SK 413): sucC (B4S612)
- Proteus mirabilis (strain HI4320): sucC (B4ESR1)
- Protochlamydia amoebophila (strain UWE25): sucC (Q6MBM7)
- Pseudarthrobacter chlorophenolicus (strain ATCC 700700 / DSM 12829 / CIP 107037 / JCM 12360 / KCTC 9906 / NCIMB 13794 / A6) (Arthrobacter chlorophenolicus): sucC (B8HDC2)
- Pseudoalteromonas atlantica (strain T6c / ATCC BAA-1087): sucC (Q15UW6)
- Pseudoalteromonas translucida (strain TAC 125): sucC (Q3IGW5)
- Pseudomonas aeruginosa (strain ATCC 15692 / DSM 22644 / CIP 104116 / JCM 14847 / LMG 12228 / 1C / PRS 101 / PAO1): sucC (P53593), sucD (Q51567)
- Pseudomonas aeruginosa (strain LESB58): sucC (B7UVD3)
- Pseudomonas aeruginosa (strain UCBPP-PA14): sucC (Q02K73)
- Pseudomonas entomophila (strain DSM 28517 / CCUG 61470 / CECT 7985 / L48): sucC (Q1I7L3)
- Pseudomonas fluorescens (strain ATCC BAA-477 / NRRL B-23932 / Pf-5): sucC (Q4KFY6)
- Pseudomonas fluorescens (strain Pf0-1): sucC (Q3KFU6)
- Pseudomonas fluorescens (strain SBW25): sucC (C3K6N0)
- Pseudomonas paraeruginosa (strain DSM 24068 / PA7) (Pseudomonas aeruginosa (strain PA7)): sucC (A6V7K5)
- Pseudomonas putida (strain ATCC 47054 / DSM 6125 / CFBP 8728 / NCIMB 11950 / KT2440): sucC (Q88FB2)
- Pseudomonas putida (strain ATCC 700007 / DSM 6899 / JCM 31910 / BCRC 17059 / LMG 24140 / F1): sucC (A5W114)
- Pseudomonas putida (strain GB-1): sucC (B0KNW8)
- Pseudomonas putida (strain W619): sucC (B1JAV3)
- Pseudomonas savastanoi pv. phaseolicola (strain 1448A / Race 6) (Pseudomonas syringae pv. phaseolicola (strain 1448A / Race 6)): sucC (Q48K68)
- Pseudomonas syringae pv. syringae (strain B728a): sucC (Q4ZUW7)
- Pseudomonas syringae pv. tomato (strain ATCC BAA-871 / DC3000): sucC (Q883Z4)
- Psychrobacter arcticus (strain DSM 17307 / VKM B-2377 / 273-4): sucC (Q4FVH9)
- Psychrobacter cryohalolentis (strain ATCC BAA-1226 / DSM 17306 / VKM B-2378 / K5): sucC (Q1QEK5)
- Psychrobacter sp. (strain PRwf-1): sucC (A5WC33)
- Psychromonas ingrahamii (strain DSM 17664 / CCUG 51855 / 37): sucC (A1SWX6)
- Pyrobaculum aerophilum (strain ATCC 51768 / DSM 7523 / JCM 9630 / CIP 104966 / NBRC 100827 / IM2): sucC (Q8ZVF3)
- Pyrobaculum arsenaticum (strain DSM 13514 / JCM 11321 / PZ6): sucC (A4WL16)
- Pyrobaculum calidifontis (strain DSM 21063 / JCM 11548 / VA1): sucC (A3MWQ7)
- Pyrobaculum islandicum (strain DSM 4184 / JCM 9189 / GEO3): sucC (A1RTB8)
- Ralstonia nicotianae (strain ATCC BAA-1114 / GMI1000) (Ralstonia solanacearum): sucC (Q8Y1Y3)
- Ralstonia pickettii (strain 12J): sucC (B2UGE2)
- Rattus norvegicus (Rat): Suclg1 (P13086)
- Renibacterium salmoninarum (strain ATCC 33209 / DSM 20767 / JCM 11484 / NBRC 15589 / NCIMB 2235): sucC (A9WKU9)
- Rhizobium etli (strain ATCC 51251 / DSM 11541 / JCM 21823 / NBRC 15573 / CFN 42): sucC (Q2K3F0)
- Rhizobium etli (strain CIAT 652): sucC (B3PQ90)
- Rhizobium johnstonii (strain DSM 114642 / LMG 32736 / 3841) (Rhizobium leguminosarum bv. viciae): sucC (Q1MAW1)
- Rhizobium leguminosarum bv. trifolii (strain WSM2304): sucC (B5ZSR9)
- Rhizobium meliloti (strain 1021) (Ensifer meliloti) (Sinorhizobium meliloti): sucC (Q9EYG9)
- Rhizobium rhizogenes (strain K84 / ATCC BAA-868) (Agrobacterium radiobacter): sucC (B9JCF4)
- Rhizorhabdus wittichii (strain DSM 6014 / CCUG 31198 / JCM 15750 / NBRC 105917 / EY 4224 / RW1) (Sphingomonas wittichii): sucC (A5VB78)
- Rhodococcus erythropolis (strain PR4 / NBRC 100887): sucC (C1A3F2)
- Rhodococcus jostii (strain RHA1): sucC (Q0S533)
- Rhodococcus opacus (strain B4): sucC (C1AWW6)
- Rhodopirellula baltica (strain DSM 10527 / NCIMB 13988 / SH1): sucC (Q7UKI3)
- Rhodopseudomonas palustris (strain ATCC BAA-98 / CGA009): sucC (Q6NDB7)
- Rhodopseudomonas palustris (strain BisA53): sucC (Q07UX6)
- Rhodopseudomonas palustris (strain BisB18): sucC (Q21CW8)
- Rhodopseudomonas palustris (strain BisB5): sucC (Q13DR5)
- Rhodopseudomonas palustris (strain HaA2): sucC (Q2J3G9)
- Rhodopseudomonas palustris (strain TIE-1): sucC (B3Q760)
- Rhodospirillum centenum (strain ATCC 51521 / SW): sucC (B6IP72)
- Rhodospirillum rubrum (strain ATCC 11170 / ATH 1.1.1 / DSM 467 / LMG 4362 / NCIMB 8255 / S1): sucC (Q2RV33)
- Rickettsia africae (strain ESF-5): sucC (C3PNF9)
- Rickettsia akari (strain Hartford): sucC (A8GNF5)
- Rickettsia bellii (strain OSU 85-389): sucC (A8GUV0)
- Rickettsia bellii (strain RML369-C): sucC (Q1RH55), sucD (Q1RH56)
- Rickettsia canadensis (strain McKiel): sucC (A8EYY8)
- Rickettsia conorii (strain ATCC VR-613 / Malish 7): sucC (Q92I21), sucD (Q92I22)
- Rickettsia felis (strain ATCC VR-1525 / URRWXCal2) (Rickettsia azadi): sucC (Q4ULQ7), sucD (Q4ULQ8)
- Rickettsia massiliae (strain Mtu5): sucC (A8F1K7)
- Rickettsia peacockii (strain Rustic): sucC (C4K0K1)
- Rickettsia prowazekii (strain Madrid E): sucC (O05966), sucD (O08371)
- Rickettsia rickettsii (strain Iowa): sucC (B0BXJ5)
- Rickettsia rickettsii (strain Sheila Smith): sucC (A8GS29)
- Rickettsia typhi (strain ATCC VR-144 / Wilmington): sucC (Q68WU5), sucD (Q9AKE1)
- Roseiflexus castenholzii (strain DSM 13941 / HLO8): sucC (A7NNW3)
- Roseiflexus sp. (strain RS-1): sucC (A5V080)
- Rubrobacter xylanophilus (strain DSM 9941 / JCM 11954 / NBRC 16129 / PRD-1): sucC (Q1AWI8)
- Ruthia magnifica subsp. Calyptogena magnifica: sucC (A1AVI3)
- Saccharomyces cerevisiae (strain ATCC 204508 / S288c) (Baker's yeast): LSC1 (P53598), LSC2 (P53312)
- Saccharophagus degradans (strain 2-40 / ATCC 43961 / DSM 17024): sucC (Q21IW6)
- Saccharopolyspora erythraea (strain ATCC 11635 / DSM 40517 / JCM 4748 / NBRC 13426 / NCIMB 8594 / NRRL 2338): sucC (A4FP60)
- Salinibacter ruber (strain DSM 13855 / M31): sucC (Q2S3H9)
- Salinispora arenicola (strain CNS-205): sucC (A8M469)
- Salinispora tropica (strain ATCC BAA-916 / DSM 44818 / JCM 13857 / NBRC 105044 / CNB-440): sucC (A4XBE5)
- Salmonella agona (strain SL483): sucC (B5EZG1)
- Salmonella arizonae (strain ATCC BAA-731 / CDC346-86 / RSK2980): sucC (A9MJL9)
- Salmonella choleraesuis (strain SC-B67): sucC (Q57RL3)
- Salmonella dublin (strain CT_02021853): sucC (B5FNF9)
- Salmonella enteritidis PT4 (strain P125109): sucC (B5QWG8)
- Salmonella gallinarum (strain 287/91 / NCTC 13346): sucC (B5R689)
- Salmonella heidelberg (strain SL476): sucC (B4TBD7)
- Salmonella newport (strain SL254): sucC (B4SZE2)
- Salmonella paratyphi A (strain AKU_12601): sucC (B5BC72)
- Salmonella paratyphi A (strain ATCC 9150 / SARB42): sucC (Q5PCM7)
- Salmonella paratyphi B (strain ATCC BAA-1250 / SPB7): sucC (A9MTQ2)
- Salmonella paratyphi C (strain RKS4594): sucC (C0PWE7)
- Salmonella schwarzengrund (strain CVM19633): sucC (B4TQ53)
- Salmonella typhi: sucC (P66870)
- Salmonella typhimurium (strain LT2 / SGSC1412 / ATCC 700720): sucC (P66869)
- Schizosaccharomyces pombe (strain 972 / ATCC 24843) (Fission yeast): SPAC16E8.17c (O13750), SPCC1620.08 (O94415)
- Serratia proteamaculans (strain 568): sucC (A8GB83)
- Shewanella amazonensis (strain ATCC BAA-1098 / SB2B): sucC (A1S5I0)
- Shewanella baltica (strain OS155 / ATCC BAA-1091): sucC (A3D5J3)
- Shewanella baltica (strain OS185): sucC (A6WPA4)
- Shewanella baltica (strain OS195): sucC (A9L532)
- Shewanella baltica (strain OS223): sucC (B8E770)
- Shewanella denitrificans (strain OS217 / ATCC BAA-1090 / DSM 15013): sucC (Q12M63)
- Shewanella frigidimarina (strain NCIMB 400): sucC (Q080X8)
- Shewanella halifaxensis (strain HAW-EB4): sucC (B0TJP8)
- Shewanella loihica (strain ATCC BAA-1088 / PV-4): sucC (A3QDH6)
- Shewanella oneidensis (strain ATCC 700550 / JCM 31522 / CIP 106686 / LMG 19005 / NCIMB 14063 / MR-1): sucC (Q8EFN8)
- Shewanella pealeana (strain ATCC 700345 / ANG-SQ1): sucC (A8H3H6)
- Shewanella piezotolerans (strain WP3 / JCM 13877): sucC (B8CR00)
- Shewanella putrefaciens (strain CN-32 / ATCC BAA-453): sucC (A4Y7Q5)
- Shewanella sediminis (strain HAW-EB3): sucC (A8FX46)
- Shewanella sp. (strain ANA-3): sucC (A0KVX6)
- Shewanella sp. (strain MR-4): sucC (Q0HJQ4)
- Shewanella sp. (strain MR-7): sucC (Q0HW00)
- Shewanella sp. (strain W3-18-1): sucC (A1RIT3)
- Shewanella woodyi (strain ATCC 51908 / MS32): sucC (B1KPH0)
- Shigella boydii serotype 18 (strain CDC 3083-94 / BS512): sucC (B2TUB2)
- Shigella boydii serotype 4 (strain Sb227): sucC (Q324I4)
- Shigella dysenteriae serotype 1 (strain Sd197): sucC (Q32IK3)
- Shigella flexneri: sucC (P0A839)
- Shigella flexneri serotype 5b (strain 8401): sucC (Q0T6W6)
- Shigella sonnei (strain Ss046): sucC (Q3Z476)
- Shouchella clausii (strain KSM-K16) (Alkalihalobacillus clausii): sucC (Q5WFP4)
- Sinorhizobium medicae (strain WSM419) (Ensifer medicae): sucC (A6UDP2)
- Sodalis glossinidius (strain morsitans): sucC (Q2NUM2)
- Solanum lycopersicum (Tomato) (Lycopersicon esculentum): SCOA (Q8GTQ9), Q6DQL1, Q84LB6
- Solibacter usitatus (strain Ellin6076): sucC (Q021N6)
- Sorangium cellulosum (strain So ce56) (Polyangium cellulosum (strain So ce56)): sucC (A9GD65)
- Staphylococcus aureus (strain COL): sucC (Q5HGI7), sucD (Q5HGI6)
- Staphylococcus aureus (strain JH1): sucC (A6U164)
- Staphylococcus aureus (strain JH9): sucC (A5ISD0)
- Staphylococcus aureus (strain MRSA252): sucC (Q6GHJ0), sucD (Q6GHI9)
- Staphylococcus aureus (strain MSSA476): sucC (Q6G9W8), sucD (Q6G9W7)
- Staphylococcus aureus (strain MW2): sucC (P66872), sucD (Q8NX01)
- Staphylococcus aureus (strain Mu3 / ATCC 700698): sucC (A7X1L8)
- Staphylococcus aureus (strain Mu50 / ATCC 700699): sucC (P66871), sucD (P66866)
- Staphylococcus aureus (strain N315): sucC (P99071), sucD (P99070)
- Staphylococcus aureus (strain NCTC 8325 / PS 47): sucC (Q2FZ37)
- Staphylococcus aureus (strain Newman): sucC (A6QGE5)
- Staphylococcus aureus (strain USA300 / TCH1516): sucC (A8Z3S5)
- Staphylococcus aureus (strain USA300): sucC (Q2FHJ3)
- Staphylococcus aureus (strain bovine RF122 / ET3-1): sucC (Q2YXM1)
- Staphylococcus carnosus (strain TM300): sucC (B9DPG0)
- Staphylococcus epidermidis (strain ATCC 12228 / FDA PCI 1200): sucC (Q8CPH5), sucD (Q8CPH4)
- Staphylococcus epidermidis (strain ATCC 35984 / DSM 28319 / BCRC 17069 / CCUG 31568 / BM 3577 / RP62A): sucC (Q5HPU5), sucD (Q5HPU4)
- Staphylococcus haemolyticus (strain JCSC1435): sucC (Q4L5U8)
- Staphylococcus saprophyticus subsp. saprophyticus (strain ATCC 15305 / DSM 20229 / NCIMB 8711 / NCTC 7292 / S-41): sucC (Q49X32)
- Staphylothermus marinus (strain ATCC 43588 / DSM 3639 / JCM 9404 / F1): sucC (A3DLR9)
- Stenotrophomonas maltophilia (strain K279a): sucC (B2FRS3)
- Stenotrophomonas maltophilia (strain R551-3): sucC (B4ST72)
- Streptomyces coelicolor (strain ATCC BAA-471 / A3(2) / M145): sucC1 (Q9KY56), sucC2 (O87840)
- Streptomyces griseus subsp. griseus (strain JCM 4626 / CBS 651.72 / NBRC 13350 / KCC S-0626 / ISP 5235): sucC (B1W3P6)
- Stutzerimonas stutzeri (strain A1501) (Pseudomonas stutzeri): sucC (A4VKQ1)
- Sulfurihydrogenibium sp. (strain YO3AOP1): sucC (B2V8I4)
- Sulfurimonas denitrificans (strain ATCC 33889 / DSM 1251) (Thiomicrospira denitrificans (strain ATCC 33889 / DSM 1251)): sucC (Q30RQ3)
- Sulfurovum sp. (strain NBC37-1): sucC (A6Q7S7)
- Sus scrofa (Pig): SUCLG1 (O19069), SUCLA2 (O97580)
- Syntrophobacter fumaroxidans (strain DSM 10017 / MPOB): sucC (A0LIY8)
- Syntrophotalea carbinolica (strain DSM 2380 / NBRC 103641 / GraBd1) (Pelobacter carbinolicus): sucC (Q3A7Y4)
- Teredinibacter turnerae (strain ATCC 39867 / T7901): sucC (C5BL83)
- Thermococcus kodakarensis (strain ATCC BAA-918 / JCM 12380 / KOD1) (Pyrococcus kodakaraensis (strain KOD1)): TK0943 (Q5JIA9), TK1880 (Q5JEN7)
- Thioalkalivibrio sulfidiphilus (strain HL-EbGR7): sucC (B8GN38)
- Thiobacillus denitrificans (strain ATCC 25259 / T1): sucC (Q3SKM1)
- Tolumonas auensis (strain DSM 9187 / NBRC 110442 / TA 4): sucC (C4L8V5)
- Trichlorobacter lovleyi (strain ATCC BAA-1151 / DSM 17278 / SZ) (Geobacter lovleyi): sucC (B3E7B3)
- Trichomonas vaginalis: ALPHA-SCS1 (P53399), ALPHA-SCS2 (P53400), ALPHA-SCS3 (P53401), Q03184
- Verminephrobacter eiseniae (strain EF01-2): sucC (A1WLG5)
- Vibrio atlanticus (strain LGP32) (Vibrio splendidus (strain Mel32)): sucC (B7VI35)
- Vibrio campbellii (strain ATCC BAA-1116): sucC (A7N158)
- Vibrio cholerae serotype O1 (strain ATCC 39315 / El Tor Inaba N16961): sucC (Q9KQB5)
- Vibrio cholerae serotype O1 (strain ATCC 39541 / Classical Ogawa 395 / O395): sucC (A5F6G6)
- Vibrio cholerae serotype O1 (strain M66-2): sucC (C3LP35)
- Vibrio parahaemolyticus serotype O3:K6 (strain RIMD 2210633): sucC (Q87RE8)
- Vibrio vulnificus (strain CMCP6): sucC (Q8DFQ1)
- Vibrio vulnificus (strain YJ016): sucC (Q7MMN3)
- Wolbachia pipientis subsp. Culex pipiens (strain wPip): sucC (B3CME9)
- Wolbachia pipientis wMel: sucC (Q73FW3)
- Wolbachia sp. subsp. Brugia malayi (strain TRS): sucC (Q5GSB6)
- Wolbachia sp. subsp. Drosophila simulans (strain wRi): sucC (C0R4N4)
- Wolinella succinogenes (strain ATCC 29543 / DSM 1740 / CCUG 13145 / JCM 31913 / LMG 7466 / NCTC 11488 / FDC 602W) (Vibrio succinogenes): sucC (Q7M9A6)
- Xanthomonas campestris pv. campestris (strain 8004): sucC (Q4UXU0)
- Xanthomonas campestris pv. campestris (strain ATCC 33913 / DSM 3586 / NCPPB 528 / LMG 568 / P 25): sucC (Q8P676)
- Xanthomonas campestris pv. campestris (strain B100): sucC (B0RPQ9)
- Xanthomonas citri pv. citri (strain 306): sucC (Q8PHL5)
- Xanthomonas euvesicatoria pv. vesicatoria (strain 85-10) (Xanthomonas campestris pv. vesicatoria): sucC (Q3BQ83)
- Xanthomonas oryzae pv. oryzae (strain KACC10331 / KXO85): sucC (Q5H2H4)
- Xanthomonas oryzae pv. oryzae (strain MAFF 311018): sucC (Q2P5E6)
- Xanthomonas oryzae pv. oryzae (strain PXO99A): sucC (B2ST87)
- Xylella fastidiosa (strain 9a5c): sucC (Q9PAH1)
- Xylella fastidiosa (strain M12): sucC (B0U5F8)
- Xylella fastidiosa (strain M23): sucC (B2I9R4)
- Xylella fastidiosa (strain Temecula1 / ATCC 700964): sucC (Q87A98)
- Yersinia enterocolitica serotype O:8 / biotype 1B (strain NCTC 13174 / 8081): sucC (A1JRB6)
- Yersinia pestis: sucC (Q8ZH00)
- Yersinia pestis (strain Pestoides F): sucC (A4TNT8)
- Yersinia pestis bv. Antiqua (strain Angola): sucC (A9R2F2)
- Yersinia pestis bv. Antiqua (strain Antiqua): sucC (Q1CAG1)
- Yersinia pestis bv. Antiqua (strain Nepal516): sucC (Q1CFM0)
- Yersinia pseudotuberculosis serotype I (strain IP32953): sucC (Q66DA0)
- Yersinia pseudotuberculosis serotype IB (strain PB1/+): sucC (B2K8F1)
- Yersinia pseudotuberculosis serotype O:1b (strain IP 31758): sucC (A7FKR4)
- Yersinia pseudotuberculosis serotype O:3 (strain YPIII): sucC (B1JG57)
- Zymomonas mobilis subsp. mobilis (strain ATCC 31821 / ZM4 / CP4): sucC (Q5NMF5)
